One of experimental result from pathways intersection
An integrative approach to identifying cancer chemoresistance-associated pathways. Shih-Yi Chao, et al. BMC Med Genomics. 2011;4:23-23. PMC3070611, F4

One of experimental result from pathways intersection. This figure demonstrates the experimental result after performing pathway interaction. Several pathways contributed to this result: the colorectal cancer related pathway, the hedgehog signaling pathway, the WNT signaling pathway and the notch signaling pathway. The connected gene DVL (disheveled, dsh homolog) connects two critical pathways: the WNT signaling pathway and the Notch signaling pathway. Gatcliffe et al. suggested that WNT signaling plays a role in ovarian tumorigenesis []. WNT signaling has a significant influence on the embryonic development of the ovary and is also involved in normal follicular development and ovarian function [,]. The WNT signaling pathway is involved in ovarian cancer development via multiple, diverse mechanisms, including gene mutations and changes in pathway components such as extracellular inhibitors and intranuclear transcription cofactors. According to Wang et al., the WNT signaling pathway passes signals to the Notch signaling pathway []. The Notch signaling pathway is known to be responsible for maintaining a balance between cell proliferation and death and, as such, plays an important role in the formation of many types of human tumors. In our computational results, WNT signaling connects the Notch signaling pathway through DVL gene, which indicates DVL is a critical gene for passing signals through pathways. In addition, the computational evidence provided by the values of betweenness centrality, degree and p-value indicate that DVL may be involved in platinum-based chemoresistance.

Text mining of the figure suggests these Homo sapiens genes: CEBPD, RALGDS, RHO, PTEN, PI3, HES1, HES5, ZRANB3
